Regulator: ZBTB11 (zinc finger and BTB domain containing 11)
Species: Homo sapiens
Database: CollecTRI2
Regulator class: DNA-binding transcription factor
Content: signed links from curated resources and from text mining of abstracts (ExTRI2); counts in brackets are statements of an increase or a decrease

Activated targets (2):
- ACSF3 (acyl-CoA synthetase family member 3): ExTRI2; PMID 35104841
- DDX1 (DEAD-box helicase 1): ExTRI2; PMID 36054300

Targets with no sign in the literature, given a positive sign by the database's default rules (1):
- CCNB1 (cyclin B1): ExTRI2; PMID 34794761
